Npr2 mouse PMID:25012822
GO-CAM causal activity model. Organism: Mus musculus.

Activities:
1. activity of Npr2 [mutant phenotype: PMID 25012822]
   part of: spermatogenesis [PMID 25012822]
2. activity of Npr2 [mutant phenotype: PMID 25012822]
   part of: vacuole organization [PMID 25012822]
3. activity of Npr2 [mutant phenotype: PMID 25012822]
   part of: germ cell development [PMID 25012822]
4. activity of Npr2 [mutant phenotype: PMID 25012822]
   part of: genitalia morphogenesis [PMID 25012822]
5. activity of Npr2 [mutant phenotype: PMID 25012822]
   part of: execution phase of apoptosis [PMID 25012822]

Gene products: Npr2